MAPK3: pathway-derived functional interactions
Reactome functional interaction network. Organism: Homo sapiens.

- MAPK3 acts on [activation, catalysis, inhibition, same complex, same reaction, shared input] KSR1, MAP2K1.
- MAPK3 acts on [activation, catalysis, inhibition, same complex, shared input] BRAF, RAF1, YWHAB.
- MAPK3 acts on [activation, catalysis, same complex, same reaction, shared input] ELK1.
- MAPK3 acts on [activation, catalysis, same reaction] ETS1, FOS, RPS6KA5, STAT3.
- MAPK3 acts on [activation, catalysis] CEBPB, FRS2, RPS6KA1, RPS6KA3, RUNX2.
- MAPK3 acts on [activation, same reaction] ATF2, BCL2L1, JUN, PLA2G1B, PXN, TSC1.
- MAPK3 acts on [activation] BAD, CAPN2, CDK2, CREB1, EGF, EGFR, NCOR2, NFKB1, NFKBIA, NRIP1, PTK2, RARA, RARB, RARG, RPS6KA4, RXRA, RXRB, RXRG, SMAD1, SPRY2, TSC2.
- MAPK3 acts on [catalysis, inhibition, same complex, shared input] HRAS, KRAS, NRAS.
- MAPK3 acts on [catalysis, same reaction] APAF1, ESR1, ETS2, MAPKAPK2, STAT4, STAT5A.
- MAPK3 acts on [catalysis] ABI1, AIMP1, AIMP2, BAIAP2, BRK1, CASP9, CBFB, CYCS, CYFIP1, CYFIP2, DARS1, EEF1E1, ELK4, EPRS1, FGF1, FGF10, FGF16, FGF17, FGF18, FGF19, FGF20, FGF22, FGF23, FGF3, FGF4, FGF5, FGF6, FGF7, FGF8, FGF9, FGFR1, FGFR2, FGFR3, FGFR4, HSF1, HSP90AA1, HSP90AB1, IARS1, IRS2, KARS1, KL, KLB, LARS1, MARS1, MKNK1, MKNK2, NCF1, NCF2, NCF4, NCKAP1, NCKAP1L, PPID, PTGES3, QARS1, RAC1, RARS1, RPS6KA2, RPS6KA6, SPI1, SPIC, STAT5B, STAT6, UBTF, WASF2, YBX1.
- MAPK3 acts on and is acted on by [activation, catalysis, same complex, shared input] GRB2, MAP2K2, SHC1, SOS1.
- MAPK3 acts on and is acted on by [activation, catalysis, same reaction] STAT1.
- MAPK3 acts on and is acted on by [activation, catalysis] FGF2, IRS1.
- MAPK3 acts on and is acted on by [activation, same reaction] RELA, YWHAH.
- MAPK3 acts on and is acted on by [activation] GAB1, HGF, MET, NR3C1, SDC2, SFN, YWHAE, YWHAG, YWHAQ, YWHAZ.
- MAPK3 acts on and is acted on by [catalysis, same complex, shared input] MARK3.
- MAPK3 acts on and is acted on by [catalysis, same reaction, shared input] MAPK1.
- MAPK3 acts on and is acted on by [catalysis, shared input] ARAF.
- MAPK3 acts on and is inhibited (-) by [activation, inhibition] CALM3, CSNK2A1, NOTCH1, SNAI1.
- MAPK3 inhibits (-) [inhibition] CASP8, SMAD4.
- MAPK3 inhibits (-) and is acted on by [activation, inhibition] DAP3, FADD, TNFRSF10A, TNFSF10.
- MAPK3 is acted on by [activation, catalysis, same complex, shared input] JAK1.
- MAPK3 is acted on by [activation, catalysis, same reaction] JAK2.
- MAPK3 is acted on by [activation, catalysis] DUSP4, DUSP6, IFNG, IFNGR1, IFNGR2, MAP2K4.
- MAPK3 is acted on by [activation, same complex, shared input] IL2, PTPN7, RAP1A.
- MAPK3 is acted on by [activation, same reaction] GNAI1, MYT1, PPP1CA, PRKCA, PRKCB, RHOA, RPS6KB1, S1PR1.
- MAPK3 is acted on by [activation, shared input] PTPN11.
- MAPK3 is acted on by [activation] ARF6, BSG, CLIP1, CSF2, CSK, DUSP1, DUSP2, DUSP8, ERBB4, F11R, GNAI2, GNAI3, GNAO1, GNAZ, IGF1, IGF1R, IL6, IL6R, IL6ST, INPPL1, IQGAP1, ITGAV, ITGB3, KAT2B, KIT, KITLG, MAP2K7, MAP3K14, MATK, NCOA3, NGF, NPY4R2, NRG1, NRG2, NRG3, NTRK1, PDK2, PGR, PLD2, PTP4A3, S1PR2, S1PR3, S1PR4, SDC1, TGFB1.
- MAPK3 is acted on by [catalysis, same complex, shared input] ISG15.
- MAPK3 is acted on by [catalysis, shared input] ARIH1, HERC5, UBE2L6.
- MAPK3 is acted on by [catalysis] DUSP5, DUSP7, DUSP9, GH1, GH2, GHR, LYN, PPP2R5D, SNCA, USP18.
- MAPK3 is functionally linked, without direction, to [activation, catalysis, inhibition] SMAD2, SMAD3.
- MAPK3 is functionally linked, without direction, to [activation, inhibition, same complex, same reaction] PRKAR2A, PRKAR2B.
- MAPK3 is functionally linked, without direction, to [activation, inhibition, same reaction] CDK4.
- MAPK3 is functionally linked, without direction, to [activation, inhibition] PRKAR1A, PRKCQ.
- MAPK3 is functionally linked, without direction, to [catalysis, inhibition] DUSP3, ERF.
- MAPK3 is functionally linked, without direction, to [predicted, same reaction] MAP3K1, SP1.
- MAPK3 is functionally linked, without direction, to [same complex, same reaction, shared input] PEA15.
- MAPK3 is functionally linked, without direction, to [same complex, same reaction] CDK5R1, PRKAG1.
- MAPK3 is functionally linked, without direction, to [same complex, shared input] AGER, AGK, AKAP9, APP, ARRB1, F2R, FAM131B, GAB2, HMGB1, IER3, IL17RD, IL2RA, IL2RB, IL2RG, JAK3, KIAA1549, LAMTOR2, LAMTOR3, LCK, NFATC1, PAPSS1, PPP2R5B, PPP2R5C, PRKCD, S100A12, S100B, SAA1, SND1, SRC, TRIM24, WDR83.
- MAPK3 is functionally linked, without direction, to [same complex] AKAP8, CCL11, CCL4, EDN1, F2, FLJ00404, H3-3A.
- MAPK3 is functionally linked, without direction, to [same reaction] AKT1, ATF1, AXIN1, BCL2, BRCA1, CAPN1, CASPASE-9C, CAT, CDKN2D, CEBPA, CHUK, CTNNB1, DDIT3, DKFZP781A0677, DUT, EIF2AK2, EIF2S1, EIF2S2, EIF2S3B, FOXO1, FOXO4, GATA3, GNGT1, HNF4A, HSPA1B, IFNB1, IKBKB, IKBKG, IKZF3, IL-18, KHDRBS1, MAL, MAP2K6, MAP3K11, MAPKAPK5, MAX, MDM2, MEF2B, MEF2C, MEF2D, MITF, MRPL11, MTOR, MYC, MYLK, MYOD1, NDEL1, NKD1, NOS3, NPM1, PDGFB, PDGFRB, PFKL, PFKM, PFKP, PIN1, PKN1, PPARA, RASGRF1, RB1, SOD1, SOD2, TEP1, TERT.
- MAPK3 is inhibited by (-) [inhibition, predicted, same reaction] PRKCE.
- MAPK3 is inhibited by (-) [inhibition, same complex, shared input] ARRB2.
- MAPK3 is inhibited by (-) [inhibition, same reaction] MAPK8.
- MAPK3 is inhibited by (-) [inhibition] ENG, FRAT1, PEBP1, VRK3.